OptFlux repository model iMF721: Pyrimidine metabolism
Organism: an organism that the file does not name
50 reactions and 40 genes.
The model file names no subsystems; reactions are grouped by the subsystem or pathway that their identifiers have in BiGG, VMH, KEGG or MetaCyc, so a group may be only a fragment of its pathway.

1. ATP:CMP phosphotransferase, EC 2.7.4.14, 2.7.4.25
   ATP + CMP => ADP + CDP  (cytosol)
   Genes: PSHAa1424

2. 2'-Deoxycytidine diphosphate:oxidized-thioredoxin 2'-oxidoreductase, EC 1.17.4.1
   H2O + dCDP + trdox <=> CDP + trdrd  (cytosol)
   Genes: PSHAa1417 and PSHAa1418

3. ATP:nucleoside-diphosphate phosphatransferase, EC 2.7.4.6
   ATP + CDP <=> ADP + CTP  (cytosol)
   Genes: PSHAb0142

4. UTP:ammonia ligase(ADP-forming), EC 6.3.4.2
   ATP + NH3 + UTP <=> ADP + Phosphate + CTP + 2 H+  (cytosol)
   Genes: PSHAa0741

5. CTP aminohydrolase, EC 3.5.4.13
   H2O + CTP + H+ => NH3 + UTP  (cytosol)
   Genes: PSHAa1319

6. UTP:cytidine 5'-phosphotransferase, EC 2.7.1.48
   UTP + Cytidine <=> UDP + CMP  (cytosol)
   Genes: PSHAb0080

7. UTP:ammonia ligase(ADP-forming), EC 6.3.4.2
   H2O + ATP + L-Glutamine + UTP => ADP + Phosphate + L-Glutamate + CTP + 2 H+  (cytosol)
   Genes: PSHAa0741

8. Uridine triphosphate pyrophosphohydrolase, EC 3.6.1.8
   H2O + UTP => PPi + UMP  (cytosol)
   Genes: PSHAa0740

9. Uridine 5'-monophosphate phosphohydrolase, EC 3.1.3.5
   H2O + UMP => Phosphate + H+ + Uridine  (cytosol)
   Genes: (PSHAb0345) or (PSHAa2167)

10. ITP:uridine 5'-phosphotransferase, EC 2.7.1.48
   ITP + Uridine <=> IDP + UMP  (cytosol)
   Genes: PSHAb0080

11. ITP:cytidine 5'-phosphotransferase, EC 2.7.1.48
   ITP + Cytidine <=> CMP + IDP  (cytosol)
   Genes: PSHAa1424

12. ATP:nucleoside-phosphate phosphotransferase, EC 2.7.4.4
   ATP + UMP <=> ADP + UDP  (cytosol)
   Genes: PSHAa2034

13. ATP:uridine 5'-phosphotransferase, EC 2.7.1.48
   ATP + Uridine <=> ADP + UMP  (cytosol)
   Genes: PSHAb0080

14. UMP:pyrophosphate phosphoribosyltransferase, EC 2.4.2.9
   PPi + UMP <=> Uracil + PRPP  (cytosol)
   Genes: PSHAb0377

15. Uridine:orthophosphate ribosyltransferase, EC 2.4.2.3
   Phosphate + H+ + Uridine <=> Uracil + Ribose 1-phosphate  (cytosol)
   Genes: PSHAb0316

16. Uracil hydro-lyase (adding D-ribose 5-phosphate), EC 4.2.1.70
   Uracil + ribose-5-phosphate <=> H2O + Pseudouridine 5'-phosphate  (cytosol)
   Genes: (PSHAa1342 and PSHAa1688 and PSHAa1815 and PSHAa0999 and PSHAa2627 and PSHAa1238 and PSHAa0467 and PSHAa2075 and PSHAa1206 and PSHAa1657 and PSHAa0933) or (PSHAa1342 and PSHAa1688 and PSHAa1815 and PSHAa2627 and PSHAa1238 and PSHAa0467 and PSHAa0933)

17. deoxyuridine:orthophosphate 2-deoxy-D-ribosyltransferase, EC 2.4.2.1
   Phosphate + H+ + Deoxyuridine <=> Uracil + deoxyribose-1-phosphate  (cytosol)
   Genes: PSHAb0082

18. Orotidine-5'-phosphate:pyrophosphate phosphoribosyltransferase, EC 2.4.2.10
   PPi + Orotidylic acid <=> PRPP + Orotate  (cytosol)
   Genes: PSHAa2787

19. GTP:uridine 5'-phosphotransferase, EC 2.7.1.48
   GTP + Uridine <=> GDP + UMP  (cytosol)
   Genes: PSHAb0080

20. dTTP:uridine 5'-phosphotransferase, EC 2.7.1.48
   Uridine + TTP <=> UMP + dTDP  (cytosol)
   Genes: GapFill

21. ATP:nucleoside-diphosphate phosphatransferase, EC 2.7.4.6
   ATP + dTDP <=> ADP + TTP  (cytosol)
   Genes: PSHAb0142

22. TRDR, EC 1.8.1.9
   NADPH + H+ + trdox <=> NADP + trdrd  (cytosol)
   Genes: PSHAa1720

23. 2'-Deoxyuridine 5'-diphosphate:oxidized-thioredoxin, EC 1.17.4.1
   H2O + dUDP + trdox <=> UDP + trdrd  (cytosol)
   Genes: PSHAa1417 and PSHAa1418

24. 2'-Deoxycytidine 5'-monophosphate phosphohydrolase, EC 3.1.3.5
   H2O + dCMP => Phosphate + H+ + Deoxycytidine  (cytosol)
   Genes: (PSHAb0345) or (PSHAa2167)

25. Deoxycytidine aminohydrolase, EC 3.5.4.5
   H2O + H+ + Deoxycytidine <=> NH3 + Deoxyuridine  (cytosol)
   Genes: PSHAb0315

26. ATP:deoxyuridine 5'-phosphotransferase, EC 2.7.1.21
   ATP + Deoxyuridine => ADP + dUMP  (cytosol)
   Genes: PSHAb0294

27. 5,10-Methylenetetrahydrofolate:dUMP C-methyltransferase, EC 2.1.1.45
   5-10-Methylenetetrahydrofolate + dUMP <=> dTMP + Dihydrofolate  (cytosol)
   Genes: PSHAa0749

28. ATP:dTMP phosphotransferase, EC 2.7.4.9
   ATP + dTMP => ADP + dTDP  (cytosol)
   Genes: PSHAa1803

29. ATP:thymidine 5'-phosphotransferase, EC 2.7.1.21
   ATP + Thymidine <=> ADP + dTMP  (cytosol)
   Genes: PSHAb0294

30. Thymidylate 5'-phosphohydrolase, EC 3.1.3.5
   H2O + dTMP => Phosphate + H+ + Thymidine  (cytosol)
   Genes: (PSHAb0345) or (PSHAa2167)

31. 5'-nucleotidase (dUMP), EC 3.1.3.5
   H2O + dUMP => Phosphate + H+ + Deoxyuridine  (cytosol)
   Genes: (PSHAa0687) or (PSHAb0345) or (PSHAa2167)

32. ATP:dTMP phosphotransferase, EC 2.7.4.4
   ATP + dUMP <=> ADP + dUDP  (cytosol)
   Genes: PSHAa2034

33. ATP:nucleoside-diphosphate phosphatransferase, EC 2.7.4.6
   ATP + dUDP => ADP + dUTP  (cytosol)
   Genes: PSHAb0142

34. dUTP nucleotidohydrolase, EC 3.6.1.19
   H2O + dUTP => PPi + dUMP  (cytosol)
   Genes: GapFill

35. (S)-Dihydroorotate amidohydrolase, EC 3.5.2.3
   H2O + S-Dihydroorotate <=> H+ + N-Carbamoyl-L-aspartate  (cytosol)
   Genes: PSHAa1183

36. UDPglucose pyrophosphohydrolase, EC 3.6.1.8
   H2O + UDP-glucose => Glucose-1-phosphate + UMP  (cytosol)
   Genes: PSHAb0345

37. Orotidine-5'-phosphate carboxy-lyase, EC 4.1.1.23
   H+ + Orotidylic acid => CO2 + UMP  (cytosol)
   Genes: PSHAa1429

38. ATP:nucleoside-diphosphate phosphatransferase, EC 2.7.4.6
   ATP + UDP => ADP + UTP  (cytosol)
   Genes: PSHAb0142

39. Carbon-dioxide:L-glutamine amido-ligase (ADP-forming,, EC 6.3.5.5
   H2O + 2 ATP + L-Glutamine + H2CO3 => 2 ADP + Phosphate + L-Glutamate + H+ + Carbamoylphosphate  (cytosol)
   Genes: PSHAa1228 and PSHAa1229

40. Carbamoyl-phosphate:L-aspartate carbamoyltransferase, EC 2.1.3.2
   L-Aspartate + Carbamoylphosphate => Phosphate + 2 H+ + N-Carbamoyl-L-aspartate  (cytosol)
   Genes: PSHAa2254

41. P1,P4-Bis(5'-nucleosyl)-tetraphosphate nucleotidohydrolase, EC 3.6.1.17
   H2O + UppppU => UTP + UMP  (cytosol)
   Genes: PSHAa2917

42. ATP:CMP phosphotransferase, EC 2.7.4.14, 2.7.4.25
   ATP + dCMP <=> ADP + dCDP  (cytosol)
   Genes: PSHAa1424

43. ATP:nucleoside-diphosphate phosphatransferase, EC 2.7.4.6
   ATP + dCDP <=> ADP + dCTP  (cytosol)
   Genes: PSHAb0142

44. dCTP aminohydrolase, EC 3.5.4.13
   H2O + H+ + dCTP => NH3 + dUTP  (cytosol)
   Genes: PSHAa1319

45. dCTP:cytidine 5'-phosphotransferase, EC 2.7.1.48
   dCTP + Cytidine <=> CMP + dCDP  (cytosol)
   Genes: GapFill

46. (S)-Dihydroorotate:oxygen oxidoreductase, EC 1.3.3.1
   O2 + S-Dihydroorotate => H2O2 + Orotate  (cytosol)
   Genes: PSHAa1669

47. Cytidine-5'-monophosphate phosphohydrolase, EC 3.1.3.5
   H2O + CMP => Phosphate + H+ + Cytidine  (cytosol)
   Genes: (PSHAb0345) or (PSHAa2167)

48. GTP:cytidine 5'-phosphotransferase, EC 2.7.1.48
   GTP + Cytidine <=> GDP + CMP  (cytosol)
   Genes: PSHAb0080

49. Cytidine aminohydrolase, EC 3.5.4.5
   H2O + H+ + Cytidine => NH3 + Uridine  (cytosol)
   Genes: PSHAb0315

50. ATP:cytidine 5'-phosphotransferase, EC 2.7.1.48
   ATP + Cytidine <=> ADP + CMP  (cytosol)
   Genes: PSHAb0080

Genes: PSHAb0345, PSHAa2167, PSHAa1803, PSHAa1424, PSHAb0080, PSHAa0749, PSHAa1183, PSHAb0315, PSHAa1417, PSHAa1418, PSHAa1319, PSHAb0142, PSHAa2254, PSHAb0294, PSHAa1429, PSHAa0687, PSHAa1228, PSHAa1229, PSHAa2917, PSHAb0316, PSHAa2034, PSHAa1720, PSHAa0741, PSHAa2787, PSHAb0377, PSHAa1342, PSHAa1688, PSHAa1815, PSHAa0999, PSHAa2627, PSHAa1238, PSHAa0467, PSHAa2075, PSHAa1206, PSHAa1657, PSHAa0933, PSHAa1669, PSHAb0082, PSHAa0740, GapFill